Caption: Keap1/Nrf2/ARE signaling pathway. Under unstressed condition, Nrf2 is degraded in Keap1-mediated ubiquitin proteasomal pathway. DLG and ETGE motifs in Nrf2 bind to DC domain of Keap1; the lysine residue between DLG and ETGE motif is the proteasomal degradation target, contributing to the low level of Nrf2 under quiescent conditions. Upon oxidative stress, the cysteine residues on Keap1 are inactivated by Nrf2 inducers, which hinder the degradation of Nrf2 and lead to increased Nrf2 expression. Accumulated Nrf2 translocates to the nucleus and heterodimerizes with sMAF proteins; downstream cytoprotective genes are activated through binding to the antioxidant response elements.
Paper: Target Nuclear Factor Erythroid 2-Related Factor 2 in Pulmonary Hypertension: Molecular Insight into Application. Yuhan Qin, et al. Oxid Med Cell Longev. 2022;2022:7845503. PMC9192195, F1
Pathway figure: Target Nuclear Factor Erythroid 2-Related Factor 2 in Pulmonary Hypertension: Molecular Insight into Application
